Organism: Homo sapiens
Source: CORUM
Cell line: HEK 293T cells
Purification: coimmunoprecipitation
Reference: PMID 15782111

Subunits (3):
- PARD3 (par-3 family cell polarity regulator): Partitioning defective 3 homolog
- PARD6A (par-6 family cell polarity regulator alpha): Partitioning defective 6 homolog alpha
- PLCB3 (phospholipase C beta 3): 1-phosphatidylinositol 4,5-bisphosphate phosphodiesterase beta-3

Complex: PARD3-PARD6A-PLCB3 complex
The results suggest that the interaction of PLC-beta with cell polarity Par proteins may serve as a nexus to transduce extracellular signals to transcriptional regulation through G-protein-mediated signaling pathway in cell polarity and cell asymmetric division.
Functions: regulation of DNA-templated transcription; axis specification; anisotropic cell growth; intracellular signaling cassette; regulation of RNA biosynthetic process
